COG2 (component of oligomeric golgi complex 2)
Signalling relations curated in SPIKE. Organism: Homo sapiens.

Interacts with: COG4 (IP) [PMID 16189514]